Pathway: glycolysis
Organism: Salmonella heidelberg (strain SL476)

Class: Carbohydrate degradation

Sub-pathway: D-glyceraldehyde 3-phosphate and glycerone phosphate from D-glucose
Step 2 of 4: Glucose-6-phosphate isomerase, gene pgi (SeHA_C4563), UniProt B4TDK4, EC 5.3.1.9
  alpha-D-glucose 6-phosphate = beta-D-fructose 6-phosphate [RHEA:11816]
  Location: Cytoplasm
  Evidence for the pathway: by sequence model
Step 3 of 4: ATP-dependent 6-phosphofructokinase, gene pfkA (SeHA_C4393), UniProt B4TCK0, EC 2.7.1.11
  beta-D-fructose 6-phosphate + ATP = beta-D-fructose 1,6-bisphosphate + ADP + H(+) [RHEA:16109]
  Cofactors: Mg(2+)
  Regulation: Allosterically activated by ADP and other diphosphonucleosides, and allosterically inhibited by phosphoenolpyruvate.
  Location: Cytoplasm
  Function: Catalyzes the phosphorylation of D-fructose 6-phosphate to fructose 1,6-bisphosphate by ATP, the first committing step of glycolysis.
  Evidence for the pathway: by sequence model

Sub-pathway: D-glyceraldehyde 3-phosphate from glycerone phosphate
Step 1 of 1: Triosephosphate isomerase, gene tpiA (SeHA_C4412), UniProt B4TCL7, EC 5.3.1.1
  D-glyceraldehyde 3-phosphate = dihydroxyacetone phosphate [RHEA:18585]
  Location: Cytoplasm
  Function: Involved in the gluconeogenesis. Catalyzes stereospecifically the conversion of dihydroxyacetone phosphate (DHAP) to D-glyceraldehyde-3-phosphate (G3P).
  Evidence for the pathway: by sequence model

Sub-pathway: pyruvate from D-glyceraldehyde 3-phosphate
Step 2 of 5: Phosphoglycerate kinase, gene pgk (SeHA_C3306), UniProt B4THF3, EC 2.7.2.3
  (2R)-3-phosphoglycerate + ATP = (2R)-3-phospho-glyceroyl phosphate + ADP [RHEA:14801]
  Location: Cytoplasm
  Evidence for the pathway: by sequence model
Step 3 of 5: 2,3-bisphosphoglycerate-dependent phosphoglycerate mutase, gene gpmA (SeHA_C0899), UniProt B4TC26, EC 5.4.2.11
  (2R)-2-phosphoglycerate = (2R)-3-phosphoglycerate [RHEA:15901]
  Function: Catalyzes the interconversion of 2-phosphoglycerate and 3-phosphoglycerate.
  Evidence for the pathway: by sequence model
Step 3 of 5: Probable phosphoglycerate mutase GpmB, gene gpmB (SeHA_C4995), UniProt B4TH18, EC 5.4.2.-
  (2R)-2-phosphoglycerate = (2R)-3-phosphoglycerate [RHEA:15901]
  Evidence for the pathway: by sequence model
Step 4 of 5: Enolase, gene eno (SeHA_C3149), UniProt B4TFZ1, EC 4.2.1.11
  (2R)-2-phosphoglycerate = phosphoenolpyruvate + H2O [RHEA:10164]
  Cofactors: Mg(2+)
  Location: Cytoplasm. Secreted. Cell surface
  Evidence for the pathway: by sequence model
